Organism: Homo sapiens

Regulation collected from pathway and interaction resources:
Binding partners, no direction known: PPP1CA [HINT, HuRI, IntAct; PMID 19389623, 32296183]

Intercellular roles and location: intracellular

Target: PPP1R27
Identifier: Q86WC6
Protein name: Protein phosphatase 1 regulatory subunit 27